Category: Heat shock protein 90
Organism: Homo sapiens
Source: UniProt family, family

Members (11):
HSP90AA1, HSP90AA2P, HSP90AA4P, HSP90AA5P, HSP90AB1, HSP90AB2P, HSP90AB3P, HSP90AB4P, HSP90B1, HSP90B2P, TRAP1